RPAP2 (Homo sapiens): relations recorded in Comparative Toxicogenomics Database

RPAP2 is affected by 2-methylcholine [PMID 21179406]; 2-palmitoylglycerol [PMID 37199045]; Lactic Acid [PMID 30851411]; N(alpha)-methyl-L-tryptophan [PMID 31054353]; Resveratrol [PMID 23557933]; acrylamide [PMID 32763439]; aflatoxin M1 [PMID 30928695]; atrazine [PMID 22378314]; dicrotophos [PMID 28302478]; methyl methanesulfonate [PMID 23649840, 26011545]; temozolomide [PMID 31758290]; tunicamycin [PMID 22378314]; valproic acid [PMID 23179753, 25979313, 27188386].